RHEA:40519: 1-octadecanoyl-2-(5Z,8Z,11Z,14Z-eicosatetraenoyl)-sn-glycero-3-phosphocholine + H2O = 1-octadecanoyl-sn-glycero-3-phosphocholine + (5Z,8Z,11Z,14Z)-eicosatetraenoate + H(+)

Left side:
- 1-octadecanoyl-2-(5Z,8Z,11Z,14Z-eicosatetraenoyl)-sn-glycero-3-phosphocholine [1-stearoyl-2-arachidonoyl-sn-glycero-3-phosphocholine]: CHEBI:74965; formula C46H84NO8P, charge 0; SMILES CCCCC/C=C\C/C=C\C/C=C\C/C=C\CCCC(=O)O[C@H](COC(=O)CCCCCCCCCCCCCCCCC)COP(=O)([O-])OCC[N+](C)(C)C
- H2O [water]: CHEBI:15377; formula H2O, charge 0; SMILES O
Right side:
- 1-octadecanoyl-sn-glycero-3-phosphocholine [1-stearoyl-sn-glycero-3-phosphocholine]: CHEBI:73858; formula C26H54NO7P, charge 0; SMILES CCCCCCCCCCCCCCCCCC(=O)OC[C@@H](O)COP(=O)([O-])OCC[N+](C)(C)C
- (5Z,8Z,11Z,14Z)-eicosatetraenoate [arachidonate]: CHEBI:32395; formula C20H31O2, charge -1; SMILES CCCCC/C=C\C/C=C\C/C=C\C/C=C\CCCC(=O)[O-]
- H(+) [hydron]: CHEBI:15378; formula H, charge 1; SMILES [H+]
Reaction SMILES (left to right): CCCCC/C=C\C/C=C\C/C=C\C/C=C\CCCC(=O)O[C@H](COC(=O)CCCCCCCCCCCCCCCCC)COP(=O)([O-])OCC[N+](C)(C)C.[H]O[H]>>CCCCCCCCCCCCCCCCCC(=O)OC[C@@H](O)COP(=O)([O-])OCC[N+](C)(C)C.CCCCC/C=C\C/C=C\C/C=C\C/C=C\CCCC(=O)[O-].[H+]
Status: approved, chemically balanced.
Gene Ontology function: GO:0004623 A2-type glycerophospholipase activity
Specific form of: 1-acyl-2-(5Z,8Z,11Z,14Z-eicosatetraenoyl)-sn-glycero-3-phosphocholine + H2O = a 1-acyl-sn-glycero-3-phosphocholine + (5Z,8Z,11Z,14Z)-eicosatetraenoate + H(+) (RHEA:40651)

Enzymes curated in Swiss-Prot (14 proteins, 8 organisms):
- Cricetulus griseus (Chinese hamster) (Cricetulus barabensis griseus): PLA2G6, 85/88 kDa calcium-independent phospholipase A2 (A0A3L7I2I8; physiological direction left-to-right; experimental; PMID:9079687)
- Homo sapiens (Human): PLA2G10, Group 10 secretory phospholipase A2 (O15496; physiological direction left-to-right; experimental; PMID:12359733); PLA2G6, 85/88 kDa calcium-independent phospholipase A2 (O60733; physiological direction left-to-right; by similarity); PLA2G4A, Cytosolic phospholipase A2 (P47712; physiological direction left-to-right; experimental; PMID:18451993, PMID:7794891, PMID:9425121)
- Mus musculus (Mouse): Pla2g4a, Cytosolic phospholipase A2 (P47713; physiological direction left-to-right; experimental; PMID:9403693); Pla2g6, 85/88 kDa calcium-independent phospholipase A2 (P97819; physiological direction left-to-right; by similarity); Pla2g10, Group 10 secretory phospholipase A2 (Q9QXX3; physiological direction left-to-right; experimental; PMID:12359733)
- Bos taurus (Bovine): PLA2G4A, Cytosolic phospholipase A2 (A4IFJ5; physiological direction left-to-right; by similarity)
- Equus caballus (Horse): PLA2G4A, Cytosolic phospholipase A2 (O77793; physiological direction left-to-right; by similarity)
- Oryctolagus cuniculus (Rabbit): PLA2G4A, Cytosolic phospholipase A2 (Q9TT38; physiological direction left-to-right; by similarity)
- Pongo abelii (Sumatran orangutan) (Pongo pygmaeus abelii): PLA2G4A, Cytosolic phospholipase A2 (Q5R8A5; physiological direction left-to-right; by similarity)
- Rattus norvegicus (Rat): Pla2g4a, Cytosolic phospholipase A2 (P50393; physiological direction left-to-right; by similarity); Pla2g6, 85/88 kDa calcium-independent phospholipase A2 (P97570; physiological direction left-to-right; by similarity); Pla2g10, Group 10 secretory phospholipase A2 (Q9QZT3; physiological direction left-to-right; by similarity)

Literature: PMID:9079687, PMID:9425121, PMID:18451993
